STX12: pathway-derived functional interactions
Reactome functional interaction network. Organism: Homo sapiens.

- STX12 is functionally linked, without direction, to [same complex, shared input] SEPTIN5.